lydicene synthase
KEGG ortholog K26354
Symbol: stlTC
EC: 4.2.3.210
